a trans-delta2-cis-cis-delta7-19-C38:3-[acp] (cpd28630) in ModelSEED biochemistry

formula C52H94N3O9PR2S, charge 0; SMILES *[NH2+][C@@H](COP(=O)([O-])OCC(C)(C)[C@@H](O)C(=O)NCCC(=O)NCCSC(=O)/C=C/CCC/C=C\CCCCCCCCCC/C=C\CCCCCCCCCCCCCCCCCC)C(*)=O

Synonyms: a trans-delta2-cis-cis-delta7-19-C38:3-[acyl-carrier-protein]; trans-D2-cis-cis-D7-19-C38-3-ACPs

MetaCyc trans-D2-cis-cis-D7-19-C38-3-ACPs

Formed in:
- a cis,cis-delta7,19-3-hydroxyC38:2-[acp] <=> H2O + a trans-delta2-cis-cis-delta7-19-C38:3-[acp] (rxn26620)
Consumed in:
- NADH + H+ + a trans-delta2-cis-cis-delta7-19-C38:3-[acp] <=> NAD + a cis,cis-delta7,19-C38:2-[acp] (rxn26629, EC 1.3.1.10)